Treml4: innate immunity interactions
Curated in InnateDB. Organism: Mus musculus.

Tlr7 interacts with Treml4 (physical association). anti bait coimmunoprecipitation, macrophage, bone marrow, PMID 25848864